Clomipramine
Mus musculus, Comparative Toxicogenomics Database, MeSH D002997

Clomipramine results in increased activity of protein:
- Casp3, Casp8, Casp9 (PMID 28482088)

Clomipramine results in increased phosphorylation of protein:
- Ntrk2 (PMID 22396798)

Effects on cell and tissue processes:
- Clomipramine results in decreased insulin secretion, in Insulin-Secreting Cells, Cell Line (PMID 28482088)
- Clomipramine results in decreased mitochondrial electron transport, NADH to ubiquinone, in Insulin-Secreting Cells, Cell Line, Mitochondria (PMID 28482088)
- Clomipramine results in decreased mitochondrial electron transport, ubiquinol to cytochrome c, in Insulin-Secreting Cells, Cell Line, Mitochondria (PMID 28482088)
